Organism: Homo sapiens
Source: CORUM
Cell line: HEK293 cells
Purification: fluorescent resonance energy transfer
Reference: PMID 27493204

Subunits (3):
- GABRD (gamma-aminobutyric acid type A receptor subunit delta): Gamma-aminobutyric acid receptor subunit delta
- GABRA1 (gamma-aminobutyric acid type A receptor subunit alpha1): Gamma-aminobutyric acid receptor subunit alpha-1
- GABRB2 (gamma-aminobutyric acid type A receptor subunit beta2): Gamma-aminobutyric acid receptor subunit beta-2

Complex: GABA-A receptor (GABRA1, GABRB2, GABRD)
GABAA receptors are ligand-gated chloride channels that mediate fast inhibitory neurotransmission.
Functions: GABA-A receptor activity; chloride transmembrane transport
